# SRPK1 (SRSF protein kinase 1)

Organism: Homo sapiens
Source: PhosphoSitePlus regulatory sites

Modified sites with a known effect (3):
- T326 phosphorylation: ENPPNKMtQEKLEES | function: intracellular localization | process: RNA splicing, induced | note: translocation to the nucleus-regulation of E1A splicing | PMID 22727668; 33808326
- S408 phosphorylation: QNGDSSTsQETDSCT | function: intracellular localization | PMID 33808326
- S587 phosphorylation: LIVAGKYsKEFFTKK | domain Pkinase | function: intracellular localization | process: RNA splicing, induced | note: translocation to the nucleus-regulation of E1A splicing | PMID 22727668

Protein type: EC 2.7.11.1; KINASE; Kinase, protein; Protein kinase, CMGC; Protein kinase, Ser/Thr (non-receptor)
UniProt: Q96SB4
